Extracellular Vesicles: The Next Generation Theranostic Nanomedicine for Inflammatory Bowel Disease
Extracellular Vesicles: The Next Generation Theranostic Nanomedicine for Inflammatory Bowel Disease. De-feng Li, et al. Int J Nanomedicine. 2022;17:3893-3911. PMC9462519, F6

Schematic illustrate origin and composition of bacterial extracellular vesicles. The immunomodulatory effects and Inflammatory pathway network elicited by microbiota‐derived BEVs in the gut were summarized.

Text mining of the figure suggests these Homo sapiens genes: NOD1, TLR4, RIPK2, IL1B
